Activation, estrogen receptor alpha leads to Impaired, Reproduction
Key event relationship 2730, AOP-Wiki
Upstream event: Activation, estrogen receptor alpha
Downstream event: Impaired, Reproduction

Part of:
- Estrogen Receptor Alpha Agonism leads to Impaired Reproduction (AOP 445)

Evidence collection:
The majority of papers used in evidence supporting the non-direct key event relationship between activation of estrogen receptor alpha and impaired reproduction were found through the Ecotox knowledgebase search. In this search, papers were found using 4 estrogen chemicals(17β-estradiol(E2), 17α-Ethinylestradiol(EE2), estrone(E1), and diethylstilbestrol) and 4 model fish species(Danio rerio, Oncorhynchus mykiss, Pimephales promelas, Oryzias latipes). This yielded 326 references which were then subsequently filtered in Swift Review using the chemicals and fish species as filters. An initial subset of 47 papers was used towards compiling the weight of evidence for this relationship with Pimephales promelas as the primary fish filter. Additional sources used in the weight of evidence were provided through expert knowledge.